Illustration of NADH production (with dye reduction) from glucose metabolism
Analysis of Glycogen Metabolic Pathway Utilization by Dendritic Cells and T cells Using Custom Phenotype Metabolic Assays. Phyu Thwe, et al. J Immunol Methods. ;458:53-57. PMC5969523, F1
